Organism: Homo sapiens
Source: UniProt tissue, tissue

Members (2):
CYP4F8, SERPINA5

Category: Epithelium of seminal vesicles